OptFlux repository model iBif452: potassium
Organism: an organism that the file does not name
1 reaction and 2 genes.

reaction | equation | compartment | EC | gene rule | PMID
potassium transport out via proton antiport (periplasm) | H+ [extraorganism] + Xanthine_C5H4N4O2 [extraorganism] → H+ [cytosol] + Xanthine_C5H4N4O2 [cytosol] | several | - | BIFADO_01326 and BIFADO_00984 | - Closed in the default model.

Genes: BIFADO_01326, BIFADO_00984